NR2F1 signaling
Parkinson's Disease Map. Organism: Homo sapiens.

Interactions:
1. RELN [cortical interneuron] may activate cortical interneuron NR2F2+ RELN+ HTR3A+ [cortical interneuron] (PMID 28134272)
2. HTR3A [cortical interneuron] may activate cortical interneuron NR2F2+ RELN+ HTR3A+ [cortical interneuron] (PMID 28134272)
3. ZBTB20 [nucleus] + NR2F1 gene [nucleus] => NR2F1 gene:ZBTB20 [nucleus] (association; PMID 27282384)
4. NR2F1 gene:ZBTB20 [nucleus] inhibits NR2F1 [nucleus] (PMID 27282384)
5. NR2F1 [nucleus] activates MBP mRNA [nucleus] (PMID 25974668)
6. NR2F1 [nucleus] activates NDRG1 mRNA [nucleus] (PMID 25974668)
7. NR2F1 [nucleus] inhibits VIP [cortical GABAergic interneuron] (PMID 27034423)
8. NR2F1 [nucleus] may activate radial glia like cells [radial glia like cells] (PMID 29996095)
9. NR2F1 [nucleus] inhibits astrocyte production [subgranular zone] (PMID 29996095)
10. NR2F1 [nucleus] inhibits NR2F2 mRNA [nucleus] (PMID 26813976)
11. NR2F1 [nucleus] may activate neuron FOXP2+ NR2F1+ [neuron] (PMID 29365100)
12. NR2F1 [nucleus] inhibits TBR1 [nucleus] (PMID 20133588)
13. NR2F1 [nucleus] may activate SPRY1 mRNA [nucleus] (PMID 20237272)
14. NR2F1 [nucleus] activates PROX1 [cortical GABAergic interneuron] (PMID 27034423)
15. NR2F1 [nucleus] may activate GABAergic interneuron HTR3A+ NR2F1+ NR2F2+ [GABAergic interneuron] (PMID 27034423)
16. NR2F1 [nucleus] inhibits fibroblast growth factor receptor signaling pathway [LGE-neural precursor cell] (PMID 20237272)
17. NR2F1 [nucleus] activates enhancer binding [nucleus] (PMID 24814534)
18. NR2F1 [nucleus] activates cortical pattern [neural precursor cell] (PMID 24814534)
19. NR2F1 [nucleus] activates corticogenesis [corticospinal motor neuron] (PMID 20133588)
20. corticothalamic neuron [corticothalamic neuron] => corticospinal motor neuron [corticospinal motor neuron] (inhibited by NR2F1 [nucleus]; PMID 20133588)
21. NR2F1 [nucleus] inhibits BCL11B [nucleus] (PMID 20133588)
22. NR2F1 [nucleus] inhibits MAPK1 {phosphorylated at T202} [neural precursor cell] (PMID 20237272)
23. NR2F1 [nucleus] inhibits SP8 [nucleus] (PMID 27034423)
24. NR2F1 [nucleus] inhibits SP8 [cortical GABAergic interneuron] (PMID 27034423)
25. CGE-derived GABAergic cell [CGE-derived GABAergic cell] => LGE-derived GABAergic cell [LGE-derived GABAergic cell] (catalysed by NR2F1 [nucleus]; PMID 27034423)
26. NR2F1 [nucleus] inhibits RND2 mRNA [nucleus] (PMID 21965613)
27. CGE-derived GABAergic cell [CGE-derived GABAergic cell] => MGE-derived GABAergic cell [MGE-derived GABAergic cell] (catalysed by NR2F1 [nucleus]; PMID 27034423)
28. NR2F1 [nucleus] may inhibit HTR3A [nucleus] (PMID 27034423)
29. NR2F1 [nucleus] + enhancer 611 gene [nucleus] => NR2F1:enhancer 611 gene [nucleus] (association; PMID 24814534)
30. NR2F1 [nucleus] activates regulation of timing of neuron differentiation [corticothalamic neuron] (PMID 20133588)
31. NR2F1 [nucleus] inhibits ZBTB20 mRNA [nucleus] (PMID 27282384)
32. NR2F1 [nucleus] inhibits interneuron proliferation [GABAergic interneuron] (PMID 27034423)
33. NR2F1 [nucleus] inhibits CALB2 [cortical GABAergic interneuron] (PMID 27034423)
34. NR2F1 [nucleus] may activate HTR3A [GABAergic interneuron] (PMID 27034423)
35. enhancer 654 gene [nucleus] + NR2F1 [nucleus] => enhancer 654 gene:NR2F1 [nucleus] (association; PMID 24814534)
36. NR2F1 [nucleus] activates CALB2 [cortical GABAergic interneuron] (PMID 27034423)
37. NR2F1 [nucleus] activates SPRY2 mRNA [nucleus] (PMID 20237272)
38. NR2F1 [nucleus] inhibits FOXP2 [nucleus] (PMID 20133588)
39. NR2F1 [nucleus] activates NRP2 mRNA [nucleus] (PMID 26813976)
40. NR2F1 [nucleus] inhibits MAPK3 {phosphorylated at Y204} [neural precursor cell] (PMID 20237272)
41. NR2F1 [nucleus] activates hippocampus development [dorsal and intermediate hippocampus] (PMID 26813976)
42. NR2F1 [nucleus] + enhancer 1329 gene [nucleus] => enhancer 1329 gene:NR2F1 [nucleus] (association; PMID 24814534)
43. NR2F1 [nucleus] may activate HTR3A [cortical GABAergic interneuron] (PMID 27034423)
44. NR2F1 [nucleus] inhibits CXCR4 mRNA [nucleus] (PMID 28506990)
45. NR2F1 [nucleus] may inhibit HTR3A [cortical GABAergic interneuron] (PMID 27034423)
46. NR2F1 [nucleus] inhibits RELN [cortical GABAergic interneuron] (PMID 27034423)
47. NR2F1 [nucleus] inhibits FEZF2 [nucleus] (PMID 20133588)
48. NR2F1 [nucleus] inhibits NR2F2 [nucleus] (PMID 27034423)
49. NR2F1 [nucleus] inhibits fibroblast growth factor receptor signaling pathway [neural precursor cell] (PMID 20237272)
50. NR2F1 [nucleus] activates corticothalamic neuron differentiation [corticothalamic neuron] (PMID 20133588)
51. NR2F1 [nucleus] may activate SPRY2 mRNA [nucleus] (PMID 20237272)
52. astrocyte production [subgranular zone] inhibits neurogenesis [subgranular zone] (PMID 29996095)
53. NR2F2 mRNA [nucleus] activates NRP2 mRNA [nucleus] (PMID 26305926)
54. POa-derived cell NR2F2+ NRP2+ [POa-derived cell] => POa-derived cell NR2F2+ NRP2+ [POa-derived cell] (catalysed by NRP2 mRNA [nucleus]; PMID 26305926)
55. NRP2 mRNA [nucleus] => NRP2 [CGE-derived cell] (translation; PMID 22492355)
56. NRP2 mRNA [nucleus] activates entorhinal cortex development [retrosplenial cortex] (PMID 26813976)
57. NRP2 [CGE-derived cell] activates neuron migration [posterior subpallial domain] (PMID 22492355)
58. NRP2 [CGE-derived cell] activates axon guidance [posterior subpallial domain] (PMID 22492355)
59. NRP1 [CGE-derived cell] and NRP2 [CGE-derived cell] may activate PAX6 [nucleus] (PMID 22492355)
60. PAX6 [nucleus] + enhancer 840 gene [nucleus] => PAX6:enhancer 840 gene [nucleus] (association; PMID 24814534)
61. PAX6 [nucleus] + enhancer 611 gene [nucleus] => enhancer 611 gene:PAX6 [nucleus] (association; PMID 24814534)
62. PAX6 [nucleus] may activate NRP1 [CGE-derived cell] (PMID 22492355)
63. PAX6 [nucleus] activates cortical pattern [neural precursor cell] (PMID 24814534)
64. PAX6 [nucleus] may activate NRP2 [CGE-derived cell] (PMID 22492355)
65. PAX6 [nucleus] activates enhancer binding [nucleus] (PMID 24814534)
66. PAX6 [nucleus] + enhancer 636 gene [nucleus] => PAX6:enhancer 636 gene [nucleus] (association; PMID 24814534)
67. enhancer 654 gene [nucleus] + PAX6 [nucleus] => enhancer 654 gene:PAX6 [nucleus] (association; PMID 24814534)
68. enhancer 643 gene [nucleus] + PAX6 [nucleus] => PAX6:enhancer 643 gene [nucleus] (association; PMID 24814534)
69. PAX6:enhancer 840 gene [nucleus] activates pallium development [developing cerebral cortex] (PMID 24814534)
70. NRP1 [CGE-derived cell] activates neuron migration [posterior subpallial domain] (PMID 22492355)
71. NRP1 [CGE-derived cell] activates axon guidance [posterior subpallial domain] (PMID 22492355)
72. enhancer binding [nucleus] activates dorsal/ventral pattern formation [developing cerebral cortex] (PMID 24814534)
73. PAX6:enhancer 636 gene [nucleus] activates pallium development [developing cerebral cortex] (PMID 24814534)
74. SPRY1 mRNA [nucleus] activates AXIN2 mRNA [nucleus] (PMID 20237272)
75. SPRY1 mRNA [nucleus] inhibits fibroblast growth factor receptor signaling pathway [neural precursor cell] (PMID 20237272)
76. SPRY1 mRNA [nucleus] inhibits FGF8 mRNA [nucleus] (PMID 20237272)
77. SPRY1 mRNA [nucleus] activates NR2F1 mRNA [nucleus] (PMID 20237272)
78. AXIN2 mRNA [nucleus] activates WNT signaling [neural precursor cell] (PMID 20237272)
79. WNT signaling [neural precursor cell] inhibits cortical neurogenesis [neural precursor cell] (PMID 20237272)
80. fibroblast growth factor receptor signaling pathway [neural precursor cell] activates ETV5 mRNA [nucleus]
81. fibroblast growth factor receptor signaling pathway [neural precursor cell] activates ETV5 mRNA [nucleus] (PMID 20237272)
82. fibroblast growth factor receptor signaling pathway [neural precursor cell] activates telencephalon development [neural precursor cell] (PMID 20237272)
83. fibroblast growth factor receptor signaling pathway [neural precursor cell] inhibits WNT signaling [neural precursor cell] (PMID 20237272)
84. fibroblast growth factor receptor signaling pathway [neural precursor cell] inhibits FGFR3 mRNA [nucleus] (PMID 20237272)
85. fibroblast growth factor receptor signaling pathway [neural precursor cell] activates ETV4 mRNA [nucleus]
86. FGF8 mRNA [nucleus] activates SP8 mRNA [nucleus] (PMID 20237272)
87. FGF8 mRNA [nucleus] activates MEST mRNA [nucleus] (PMID 20237272)
88. NR2F1 mRNA [nucleus] activates FGFR3 mRNA [nucleus] (PMID 20237272)
89. NR2F1 mRNA [nucleus] inhibits fibroblast growth factor receptor signaling pathway [neural precursor cell] (PMID 20237272)
90. NR2F1 mRNA [nucleus] => NR2F1 [nucleus] (translation; PMID 29996095)
91. fibroblast growth factor receptor signaling pathway [LGE-neural precursor cell] activates ETV1 mRNA [nucleus] (PMID 20237272)
92. corticogenesis [corticospinal motor neuron] activates neuron projection development [pons] (PMID 20133588)
93. corticogenesis [corticospinal motor neuron] activates spinal cord motor neuron differentiation [corticospinal motor neuron] (PMID 20133588)
94. neuron projection development [pons] activates motor activity [layer V] (PMID 20133588)
95. spinal cord motor neuron differentiation [corticospinal motor neuron] activates motor activity [layer V] (PMID 20133588)
96. MAPK1 {phosphorylated at T202} [neural precursor cell] activates determination of ventral identity [neural precursor cell] (PMID 20237272)
97. MAPK1 {phosphorylated at T202} [neural precursor cell] activates neural precursor cell proliferation [neural precursor cell] (PMID 20237272)
98. SP8 [nucleus] may activate CGE- derived GABAergic cell HTR3A+ SP8+ [CGE-derived GABAergic cell] (PMID 25409778)
99. SP8 [nucleus] may activate neural precursor cell NR2F2+ SP8+ [neural precursor cell] (PMID 22791192)
100. SP8 [nucleus] may activate CGE- derived GABAergic cell NR2F2+ SP8+ [CGE-derived GABAergic cell] (PMID 25409778)
101. SP8 [nucleus] may activate neocortical interneuron NR2F2+ SP8+ [neocortical interneuron] (PMID 22791192)
102. RND2 mRNA [nucleus] inhibits initiation of movement involved in cerebral cortex radial glia guided migration [callosal projection neuron] (PMID 21965613)
103. RND2 mRNA [nucleus] inhibits neuron differentiation [callosal projection neuron]
104. RND2 mRNA [nucleus] inhibits dendrite arborization [callosal projection neuron] (PMID 21965613)
105. RND2 mRNA [nucleus] inhibits axon development [callosal projection neuron] (PMID 21965613)
106. HTR3A [nucleus] may inhibit NR2F1 [nucleus] (PMID 27034423)
107. HTR3A [GABAergic interneuron] may activate GABAergic interneuron HTR3A+ NR2F2+ [GABAergic interneuron] (PMID 27034423)
108. HTR3A [GABAergic interneuron] may activate GABAergic interneuron NR2F2+ HTR3A+ [GABAergic interneuron] (PMID 27034423)
109. HTR3A [GABAergic interneuron] may activate GABAergic interneuron HTR3A+ NR2F1+ NR2F2+ [GABAergic interneuron] (PMID 27034423)
110. HTR3A [GABAergic interneuron] may activate NR2F1 [nucleus] (PMID 27034423)
111. HTR3A [GABAergic interneuron] may activate NR2F2 [nucleus] (PMID 27034423)
112. NR2F2 [nucleus] may activate interneuron-selective cell NR2F2+ VIP+ CALB2+ PENK+ [interneuron-selective cell] (PMID 20130170)
113. NR2F2 [nucleus] inhibits insulin signaling pathway [neuron/GT1-7] (PMID 23440210)
114. NR2F2 [nucleus] may inhibit cholinergic cell NR2F2+ [cholinergic cell] (PMID 20130170)
115. NR2F2 [nucleus] may inhibit neuron NR5A1+ NR2F2- [neuron] (PMID 20976162)
116. NR2F2 [nucleus] may activate CGE- derived GABAergic cell NR2F2+ SP8+ [CGE-derived GABAergic cell] (PMID 25409778)
117. NR2F2 [nucleus] may activate neuron NR2F2+ [neuron] (PMID 22791192)
118. NR2F2 [nucleus] may activate GABAergic interneuron NR2F2+ HTR3A+ [GABAergic interneuron] (PMID 27034423)
119. NR2F2 [nucleus] may activate POa - derived cell NR2F2+ LHX6+ [POa-derived cell] (PMID 26305926)
120. NR2F2 [nucleus] may activate NR5A1 [nucleus] (PMID 20976162)
121. NR2F2 [nucleus] may activate neurogliafrom cell NR2F2+ RELN+ ACTN2+ GABRA1+ [neurogliaform cell] (PMID 20130170)
122. NR2F2 [nucleus] may activate neocortical interneuron NR2F2+ [neurocortical interneuron] (PMID 22791192)
123. NR2F2 [nucleus] may activate GABAergic interneuron NR2F2+ GAD1+ GAD2+ [GABAergic interneuron] (PMID 20130170)
124. NR2F2 [nucleus] inhibits weight gain [neuron/GT1-7] (PMID 23440210)
125. NR2F2 [nucleus] may activate Cajal-Retzius cell NR2F2+ [Cajal‐Retzius cell] (PMID 22791192)
126. NR2F2 [nucleus] may activate neural precursor cell NR2F2+ SP8+ [neural precursor cell] (PMID 22791192)
127. NR2F2 [nucleus] may activate GABAergic interneuron NR2F2+ CCK+ [GABAergic interneuron] (PMID 20130170)
128. NR2F2 [nucleus] may activate pyramidal cell NR2F2+ CCK+ [pyramidal cell] (PMID 25787832)
129. NR2F2 [nucleus] may activate GABAergic interneuron HTR3A+ NR2F2+ [GABAergic interneuron] (PMID 27034423)
130. NR2F2 [nucleus] may activate ivy cell NR2F2+ NOS1+ NPY+ [ivy cell] (PMID 20130170)
131. NR2F2 [nucleus] may activate Purkinje cell NR2F2+ FOXP2+ [Purkinje cell] (PMID 29365100)
132. NRP2 gene [nucleus] => NRP2 mRNA [nucleus] (transcription; requires NR2F2 [nucleus]; PMID 22492355)
133. NR2F2 [nucleus] inhibits POMC mRNA [nucleus] (PMID 23440210)
134. NR2F2 [nucleus] activates NDRG1 mRNA [nucleus] (PMID 25974668)
135. NR2F2 [nucleus] may activate GABAergic interneuron HTR3A+ NR2F1+ NR2F2+ [GABAergic interneuron] (PMID 27034423)
136. NR2F2 [nucleus] activates MBP mRNA [nucleus] (PMID 25974668)
137. NR2F2 [nucleus] may activate MGE -neural precursor cell LHX6+ NR2F2+ [MGE-neural precursor cell] (PMID 26305926)
138. NR2F2 [nucleus] may activate neocortical interneuron NR2F2+ SST+ [neocortical interneuron] (PMID 22791192)
139. NR2F2 [nucleus] activates GCG [blood vessel] (PMID 23440210)
140. NR2F2 [nucleus] may activate neocortical interneuron NR2F2+ SP8+ [neocortical interneuron] (PMID 22791192)
141. NR2F2 [nucleus] may activate MGE- neural precursor cell NR2F2+ NKX2-1+ [MGE-neural precursor cell] (PMID 22791192)
142. NR2F2 [nucleus] may activate CGE- derived GABAergic cell HTR3A+ NR2F2+ [CGE-derived GABAergic cell] (PMID 25409778)
143. NRP1 gene [nucleus] => NRP1 mRNA [nucleus] (transcription; requires NR2F2 [nucleus]; PMID 22492355)
144. NR2F2 [nucleus] may activate neural precursor cell NR2F2+ [neural precursor cell] (PMID 22791192)
145. NR2F2 [nucleus] may activate HTR3A [GABAergic interneuron] (PMID 27034423)
146. NR2F2 [nucleus] inhibits glucose homeostasis [neuron/GT1-7] (PMID 23440210)
147. NR2F2 [nucleus] activates EGR2 mRNA [nucleus] (PMID 25974668)
148. NR2F2 [nucleus] may activate cortical interneuron NR2F2+ RELN+ HTR3A+ [cortical interneuron] (PMID 28134272)
149. NR2F2 [nucleus] may activate neocortical interneuron NR2F2+ [neocortical interneuron] (PMID 22791192)
150. POa - derived cell NR2F2+ LHX6+ [POa-derived cell] => POa-derived cell NR2F2+ NRP2+ [POa-derived cell] (PMID 26305926)
151. NR5A1 [nucleus] may activate neuron NR5A1+ NR2F2- [neuron] (PMID 20976162)
152. NR5A1 [nucleus] may activate NR2F2 [nucleus] (PMID 20976162)
153. weight gain [neuron/GT1-7] inhibits energy homeostasis [neuron/GT1-7] (PMID 23440210)
154. MGE -neural precursor cell LHX6+ NR2F2+ [MGE-neural precursor cell] => cortical interneuron LHX6+ NR2F2+ [cortical interneuron] (PMID 26305926)
155. GCG [blood vessel] activates glucose [blood vessel] (PMID 23440210)
156. glucose [blood vessel] inhibits hypoglycemia [blood vessel] (PMID 23440210)
157. hypoglycemia [blood vessel] activates primary dysautonomias [peripheral nervous system] (PMID 23440210)
158. hypoglycemia [blood vessel] activates GCG [blood vessel] (PMID 23440210)
159. NRP1 mRNA [nucleus] => NRP1 [CGE-derived cell] (translation; PMID 22492355)
160. SPRY2 mRNA [nucleus] inhibits MAPK1 {phosphorylated at T202} [neural precursor cell] (PMID 20237272)
161. SPRY2 mRNA [nucleus] inhibits neural precursor cell proliferation [dorsal pallium] (PMID 20237272)
162. SPRY2 mRNA [nucleus] inhibits fibroblast growth factor receptor signaling pathway [dorsal pallium] (PMID 20237272)
163. SPRY2 mRNA [nucleus] inhibits MAPK3 {phosphorylated at Y204} [neural precursor cell] (PMID 20237272)
164. SPRY2 mRNA [nucleus] activates AXIN2 mRNA [nucleus] (PMID 20237272)
165. SPRY2 mRNA [nucleus] inhibits fibroblast growth factor receptor signaling pathway [neural precursor cell] (PMID 20237272)
166. SPRY2 mRNA [nucleus] activates NR2F1 mRNA [nucleus] (PMID 20237272)
167. SPRY2 mRNA [nucleus] inhibits FGF8 mRNA [nucleus] (PMID 20237272)
168. fibroblast growth factor receptor signaling pathway [dorsal pallium] activates FABP7 mRNA [nucleus] (PMID 20237272)
169. fibroblast growth factor receptor signaling pathway [dorsal pallium] activates MEST mRNA [nucleus] (PMID 20237272)
170. fibroblast growth factor receptor signaling pathway [dorsal pallium] activates ETV1 mRNA [nucleus] (PMID 20237272)
171. MAPK3 {phosphorylated at Y204} [neural precursor cell] activates neural precursor cell proliferation [neural precursor cell] (PMID 20237272)
172. MAPK3 {phosphorylated at Y204} [neural precursor cell] activates determination of ventral identity [neural precursor cell] (PMID 20237272)
173. FOXP2 [nucleus] may activate neuron FOXP2+ NR2F1+ [neuron] (PMID 29365100)
174. FOXP2 [nucleus] may activate Purkinje cell NR2F2+ FOXP2+ [Purkinje cell] (PMID 29365100)
175. HTR3A [cortical GABAergic interneuron] may activate NR2F1 [nucleus] (PMID 27034423)
176. HTR3A [cortical GABAergic interneuron] may inhibit NR2F1 [nucleus] (PMID 27034423)
177. CXCR4 mRNA [nucleus] => CXCR4 [granule cell] (translation; PMID 28506990)
178. CXCR4 [granule cell] inhibits neurogenesis [granule cell] (PMID 28506990)
179. neurogenesis [granule cell] activates neuron migration [granule cell] (PMID 28506990)
180. CGE-derived GABAergic cell [CGE-derived GABAergic cell] => cortical GABAergic interneuron NR2F1- RELN+ [cortical GABAergic interneuron] (PMID 27034423)
181. pyramidal cell [pyramidal cell] activates excitatory postsynaptic potential [GABAergic interneuron] (PMID 25787832)
182. GABAergic interneuron NR2F2+ CALB2+ [GABAergic interneuron] activates inhibitory postsynaptic potential [pyramidal cell] (PMID 25787832)
183. CGE-derived cell PAX6+ [CGE-derived cell] => CGE-derived Pax6+ cell [basomedial amygdala nuclei] (PMID 22492355)
184. pallial-derived cell TBR1+ LHX2+ [pallial-derived cell] + CGE-derived cell PAX6+ [CGE-derived cell] activates amygdala development [basomedial amygdala nuclei] (PMID 22492355)
185. HTR3A [CGE-derived GABAergic cell] may activate CGE- derived GABAergic cell NR2F2+ SP8+ [CGE-derived GABAergic cell] (PMID 25409778)
186. HTR3A [CGE-derived GABAergic cell] may activate CGE- derived GABAergic cell HTR3A+ SP8+ [CGE-derived GABAergic cell] (PMID 25409778)
187. HTR3A [CGE-derived GABAergic cell] may activate CGE- derived GABAergic cell HTR3A+ NR2F2+ [CGE-derived GABAergic cell] (PMID 25409778)
188. PBX1 [nucleus] activates cortical pattern [neural precursor cell] (PMID 24814534)
189. NKX2-1 [nucleus] may activate MGE- neural precursor cell NR2F2+ NKX2-1+ [MGE-neural precursor cell] (PMID 22791192)
190. SST [neocortical interneuron] may activate neocortical interneuron NR2F2+ SST+ [neocortical interneuron] (PMID 22791192)
191. MGE - neural precursor cell NR2F2+ SST+ [MGE-neural precursor cell] => neocortical interneuron NR2F2+ SST+ [neocortical interneuron] (PMID 22791192)
192. MGE - neural precursor cell NR2F2+ [MGE-neural precursor cell] => neocortical interneuron NR2F2+ [neocortical interneuron] (PMID 22791192)
193. VIP [interneuron-selective cell] may activate interneuron-selective cell NR2F2+ VIP+ CALB2+ PENK+ [interneuron-selective cell] (PMID 20130170)
194. PENK [interneuron-selective cell] may activate interneuron-selective cell NR2F2+ VIP+ CALB2+ PENK+ [interneuron-selective cell] (PMID 20130170)
195. CALB2 [interneuron-selective cell] may activate interneuron-selective cell NR2F2+ VIP+ CALB2+ PENK+ [interneuron-selective cell] (PMID 20130170)
196. LGE - neural precursor cell NR2F2+ [LGE-neural precursor cell] => neocortical interneuron NR2F2+ [neurocortical interneuron] (PMID 22791192)
197. NOS1 [ivy cell] may activate ivy cell NR2F2+ NOS1+ NPY+ [ivy cell] (PMID 20130170)
198. NPY [ivy cell] may activate ivy cell NR2F2+ NOS1+ NPY+ [ivy cell] (PMID 20130170)
199. GAD1 mRNA [nucleus] may activate GABAergic interneuron NR2F2+ GAD1+ GAD2+ [GABAergic interneuron] (PMID 20130170)
200. GAD2 mRNA [nucleus] may activate GABAergic interneuron NR2F2+ GAD1+ GAD2+ [GABAergic interneuron] (PMID 20130170)
201. LGE - neural precursor cell NR2F2+ SP8+ [LGE-neural precursor cell] => neocortical interneuron NR2F2+ SP8+ [neocortical interneuron] (PMID 22791192)
202. GABRA1 [neurogliaform cell] may activate neurogliafrom cell NR2F2+ RELN+ ACTN2+ GABRA1+ [neurogliaform cell] (PMID 20130170)
203. RELN [neurogliaform cell] may activate neurogliafrom cell NR2F2+ RELN+ ACTN2+ GABRA1+ [neurogliaform cell] (PMID 20130170)
204. ACTN2 [neurogliaform cell] may activate neurogliafrom cell NR2F2+ RELN+ ACTN2+ GABRA1+ [neurogliaform cell] (PMID 20130170)
205. RADI cell (P80a) NR2F2+ TAC3+ CALB1+ CNR1+ [radiatum- and dentate-innervating cell] activates innervation [granule cell] (PMID 20130170)
206. P33b neurogliaform cell NR2F2+ NOS1+ NPY+ ACTN2+ GAD2+ [P33b neurogliaform cell] activates type II synapse [pyramidal cell] (PMID 20130170)
207. CCK [pyramidal cell] may activate pyramidal cell NR2F2+ CCK+ [pyramidal cell] (PMID 25787832)
208. CGE-derived GABAergic cell [somatosensory cortex] => cortical GABAergic interneuron HTR3A+ NR2F1+ PROX1+ CALB2+ [cortical GABAergic interneuron] (PMID 27034423)
209. CGE-derived GABAergic cell [somatosensory cortex] => cortical GABAergic interneuron HTR3A+ VIP+ SP8+ NR2F1- [cortical GABAergic interneuron] (PMID 27034423)
210. basket cell (P75b) NR2F2+ CCK+ CNR1+ [basket cell] activates innervation [stratum pyramidale] (PMID 20130170)
211. basket cell (P57b) NR2F2+ [basket cell] activates innervation [stratum pyramidale] (PMID 20130170)
212. CCK [GABAergic interneuron] may activate GABAergic interneuron NR2F2+ CCK+ [GABAergic interneuron] (PMID 20130170)
213. radiatum-retrohippocampal cell NR2F2+ [radiatum-retrohippocampal cell] activates innervation [retrosplenial cortex] (PMID 20130170)
214. GAD1 [nucleus] may activate POa-derived GABAergic interneuron GAD1+ [POa-derived GABAergic interneuron] (PMID 26305926)
215. POa-derived GABAergic interneuron GAD1+ [POa-derived GABAergic interneuron] => POa-derived GABAergic interneuron GAD1+ [POa-derived GABAergic interneuron GAD1+] (PMID 26305926)
216. POa-derived GABAergic interneuron GAD1+ [POa-derived GABAergic interneuron GAD1+] => POa-derived GABAergic interneuron GAD1+ [POa-derived GABAergic interneuron] (PMID 26305926)
217. INS [ventromedial hypothalamus] activates NR2F2 mRNA [nucleus] (PMID 20976162)
218. LHX6 [nucleus] may activate POa - derived cell NR2F2+ LHX6+ [POa-derived cell] (PMID 26305926)
219. LHX6 [nucleus] may activate MGE -neural precursor cell LHX6+ NR2F2+ [MGE-neural precursor cell] (PMID 26305926)
220. LPS [subgranular zone] activates neuroinflammation [subgranular zone] (PMID 29996095)
221. neuroinflammation [subgranular zone] activates IL1B mRNA [nucleus] (PMID 29996095)
222. neuroinflammation [subgranular zone] inhibits NR2F1 mRNA [nucleus] (PMID 29996095)
223. neuroinflammation [subgranular zone] activates IL1A mRNA [nucleus] (PMID 29996095)
224. neuroinflammation [subgranular zone] activates TNF mRNA [nucleus] (PMID 29996095)
225. NR2F2 gene [nucleus] => NR2F2 mRNA [nucleus] (transcription; requires cAMP [neuron/GT1-7]; PMID 20976162)
226. MKI67 [nucleus] may activate radial glia like cells [radial glia like cells] (PMID 29996095)
227. satiety response [ventromedial hypothalamus] activates melanocortin receptor (MC3R:MC5R:MC4R:MC2R:MC1R) [neuron/GT1-7] (PMID 20976162)
228. melanocortin receptor (MC3R:MC5R:MC4R:MC2R:MC1R) [neuron/GT1-7] activates melanocortin pathway [neuron/GT1-7] (PMID 20976162)
229. melanocortin receptor (MC3R:MC5R:MC4R:MC2R:MC1R) [neuron/GT1-7] inhibits NR2F2 mRNA [pancreas] (PMID 20976162)
230. melanocortin receptor (MC3R:MC5R:MC4R:MC2R:MC1R) [neuron/GT1-7] inhibits NR2F2 mRNA [liver] (PMID 20976162)
231. melanocortin pathway [neuron/GT1-7] activates BDNF mRNA [nucleus] (PMID 20976162)
232. melanocortin pathway [neuron/GT1-7] activates cAMP [neuron/GT1-7] (PMID 20976162)
233. 2-deoxyglucose [blood vessel] activates hypoglycemia [blood vessel] (PMID 23440210)
234. POa-derived cell NR2F2- NRP2- [POa-derived cell] => POa-derived cell NR2F2- NRP2- [POa-derived cell] (PMID 26305926)

Genes: NR2F1, ZBTB20, LOC110120908, LOC110121062, LOC110120733, PAX6, LOC110120723, LOC110120783, MC3R, MC5R, MC4R, MC2R, MC1R, IL1B, IL1A, TNF, MKI67, FOXP2, NR2F2, CXCR4, CALB2, CCK, PBX1, BCL11B, TBR1, NRP1, NRP2, LHX2, INS, FEZF2, BDNF, MBP, NDRG1, EGR2, POMC, NR5A1, GCG, RND2, SPRY1, SPRY2, ETV1, ETV5, FGFR3, MAPK1, MAPK3, MEST, FABP7, ETV4, FGF8, AXIN2, SP8, SST, GAD1, GAD2, NPY, NOS1, ACTN2, VIP, PENK, RELN, GABRA1, CALB1, CNR1, TAC3, HTR3A, LHX6, NKX2-1, PROX1

Small molecules and drugs: LPS, cAMP, 2-deoxyglucose, glucose

Outcomes and processes: neurogenesis, astrocyte production, neuroinflammation, neuron migration, inhibitory postsynaptic potential, cortical pattern, enhancer binding, spinal cord motor neuron differentiation, motor activity, corticogenesis, corticothalamic neuron differentiation, regulation of timing of neuron differentiation, amygdala development, axon guidance, melanocortin pathway, satiety response, neuron projection development, hypoglycemia, primary dysautonomias, energy homeostasis, weight gain, insulin signaling pathway, glucose homeostasis, dorsal/ventral pattern formation, pallium development, initiation of movement involved in cerebral cortex radial glia guided migration, axon development, dendrite arborization, neuron differentiation, fibroblast growth factor receptor signaling pathway, neural precursor cell proliferation, WNT signaling, cortical neurogenesis, telencephalon development, determination of ventral identity, type II synapse, innervation, hippocampus development, entorhinal cortex development, interneuron proliferation, excitatory postsynaptic potential